MNXR184882: reaction in the MetaNetX namespace

Reaction: 2 H(+) (MNXM1) + 2 Reduced-ferredoxins (MNXM681091) + O-(S-hexadecanoylpantetheine-4'-phosphoryl)-L-serine residue (MNXM728537) + O2 (MNXM735438) = O-(S-9Z-hexadecenoylpantetheine-4'-phosphoryl)-L-serine residue (MNXM5881) + 2 Oxidized-ferredoxins (MNXM588581) + 2 H2O (WATER)
Mass and charge balanced.
Compounds:
- H(+) (MNXM1; mnx:PROTON), H, charge 1, SMILES [H+]
- Reduced-ferredoxins (MNXM681091; seedM:cpd28082), Fe2S2*8, charge 5, SMILES [*][*][Fe+2]1([*][*])S[Fe+3]([*][*])([*][*])S1
- O-(S-hexadecanoylpantetheine-4'-phosphoryl)-L-serine residue (MNXM728537; chebi:78483), C30H55N3O9PS*2, charge -1, SMILES [*]N[C@@H](COP(=O)([O-])OCC(C)(C)[C@@H](O)C(=O)NCCC(=O)NCCSC(=O)CCCCCCCCCCCCCCC)C([*])=O
- O2 (MNXM735438; chebi:15379), O2, charge 0, SMILES O=O
- O-(S-9Z-hexadecenoylpantetheine-4'-phosphoryl)-L-serine residue (MNXM5881; chebi:83989), C30H53N3O9PS*2, charge -1, SMILES [*]N[C@@H](COP(=O)([O-])OCC(C)(C)[C@@H](O)C(=O)NCCC(=O)NCCSC(=O)CCCCCCC/C=C\CCCCCC)C([*])=O
- Oxidized-ferredoxins (MNXM588581; seedM:cpd27757), Fe2S2*8, charge 6, SMILES [*][*][Fe+3]1([*][*])S[Fe+3]([*][*])([*][*])S1
- H2O (WATER; mnx:WATER), H2O, charge 0, SMILES [H]O[H]

The same reaction in each source database:
- ModelSEED rxn42955: O2 + 3 H+ + Palmitoyl-ACP + 2 Reduced-ferredoxins = 2 H2O + 2 Oxidized-ferredoxins + Palmitoleoyl-ACPs
